RHEA:54884: NAD(+)--protein-arginine ADP-ribosyltransferase

Enzyme classification: EC 2.4.2.31, NAD(+)--protein-arginine ADP-ribosyltransferase
Equation: L-arginyl-[protein] + NADP(+) = N(omega)-(2'-phospho-ADP-D-ribosyl)-L-arginyl-[protein] + nicotinamide + H(+)
Left side:
- L-arginyl-[protein]: GENERIC:10532; reactive part L-arginine residue (CHEBI:29965)
- NADP(+) [NADP(3−)]: CHEBI:58349; formula C21H25N7O17P3, charge -3; SMILES NC(=O)c1ccc[n+]([C@@H]2O[C@H](COP(=O)([O-])OP(=O)([O-])OC[C@H]3O[C@@H](n4cnc5c(N)ncnc54)[C@H](OP(=O)([O-])[O-])[C@@H]3O)[C@@H](O)[C@H]2O)c1
Right side:
- N(omega)-(2'-phospho-ADP-D-ribosyl)-L-arginyl-[protein]: GENERIC:14033; reactive part N(omega)-(2'-phospho-ADP-D-ribosyl)-L-arginine residue (CHEBI:138385)
- nicotinamide: CHEBI:17154; formula C6H6N2O, charge 0; SMILES NC(=O)c1cccnc1
- H(+) [hydron]: CHEBI:15378; formula H, charge 1; SMILES [H+]
Reaction SMILES (left to right): *N[C@@H](CCCNC(N)=[NH2+])C(*)=O.NC(=O)C1=CC=C[N+]([C@@H]2O[C@H](COP(=O)([O-])OP(=O)([O-])OC[C@H]3O[C@@H](N4C=NC5=C4N=CN=C5N)[C@H](OP(=O)([O-])[O-])[C@@H]3O)[C@@H](O)[C@H]2O)=C1>>*N[C@@H](CCCNC(=[NH2+])N[C@H]1O[C@H](COP(=O)([O-])OP(=O)([O-])OC[C@H]2O[C@@H](N3C=NC4=C3N=CN=C4N)[C@H](OP(=O)([O-])[O-])[C@@H]2O)[C@@H](O)[C@H]1O)C(*)=O.NC(=O)C1=CC=CN=C1.[H+]
Status: approved, chemically balanced.

Literature: PMID:225315
